SLC13A5
Organism: Homo sapiens
Protein name: Na(+)/citrate cotransporter

Ligands in cell-cell communication lists:
1. Citric acid: listed by MEBOCOST; metabolite transporter; PMID 33597751
2. Fumaric acid: listed by MEBOCOST; metabolite transporter; PMID 31882442
3. Malic acid: listed by MEBOCOST; metabolite transporter; PMID 31882442
4. Succinic acid: listed by MEBOCOST; metabolite transporter; PMID 31882442